# Bunaftine (INN)
KEGG drug D07428

## Properties
Formula: C21H30N2O
Exact mass: 326.2358
Mol weight: 326.48

## Efficacy
Antiarrhythmic, Potassium channel blocker

## Interactions
DDI search

## Class
Cardiovascular agent
DG01653  Antiarrhythmics
DG01648  Class III antiarrhythmic agent

## Classification
Anatomical Therapeutic Chemical (ATC) classification > C CARDIOVASCULAR SYSTEM > C01 CARDIAC THERAPY > C01B ANTIARRHYTHMICS, CLASS I AND III > C01BD Antiarrhythmics, class III > C01BD03 Bunaftine
Drug groups > Cardiovascular agent > DG01653  Antiarrhythmics > DG01648  Class III antiarrhythmic agent

## Comment
ATC code: C01BD03

## Cross-references
CAS: 32421-46-8
PubChem: 51091761
LigandBox: D07428
J-GLOBAL: J19.759I
